A human disease entry

This disease is Peripheral arteriovenous malformation.
KEGG disease H01849
Category: Congenital malformation

Arteriovenous malformation (AVM) is a congenital vascular malformation with direct communication from arteries to veins (arteriovenous shunting) and lack of a normal capillary network. The behavior of peripheral (extracranial) AVM is locally aggressive. AVMs are high-flow vascular malformations, and have a wide range of clinical presentations. Some patients may present with an asymptomatic birthmark, while in some patients, the condition may be even life-threatening, leading to congestive heart failure. Typically during puberty or adolescence, the initially quiescent lesion progresses to an expansive mass with cosmetic and functional disturbance. With later progression, the AVM destroys normal tissues and eventually leads to complications such as severe disfigurement, uncontrollable bleeding, ulceration, pain, and cardiac volume overload. A surgical approach is indicated in well-circumscribed malformations of small size. However, the surgical treatment of larger lesions can often lead to excessive blood loss, in addition to serious complications. Ligation or embolization of the arteries supplying the AVM is usually followed by recurrence.

[Classification]
* Human diseases in ICD-11 classification > 20 Developmental anomalies > Structural developmental anomalies primarily affecting one body system > Structural developmental anomalies of the circulatory system > LA90  Structural developmental anomalies of the peripheral vascular system

[Cross-references]
* ICD-11: LA90.3

[References]
* Pekkola J et al. Head and neck arteriovenous malformations: results of ethanol sclerotherapy. AJNR Am J Neuroradiol 34:198-204 (2013) doi:10.3174/ajnr.A3180
* Ergun O et al. Intraarterial polidocanol injection for the treatment of peripheral arteriovenous malformations. Surg Today 44:1232-41 (2014) doi:10.1007/s00595-013-0680-8
